complex N-linked glycan biosynthesis (vertebrates)

Source: MetaCyc pathway diagram

Identifier: PWY-7426

Processes:
1. Man5GlcNAc2-[protein] (isomer 5A1,2) + UDP-N-acetyl-α-D-glucosamine => Man5GlcNAc3-[protein] + H+ + UDP
   catalysed by: Gnt-I [Golgi apparatus]; AT4G38240
2. 2 H2O + Man5GlcNAc3-[protein] => Man3GlcNAc3-[protein] + 2 α-D-mannopyranose
   catalysed by: mannosyl-oligosaccharide 1,3-1,6-α-mannosidase 1 [membrane] (needs or is activated by Zn2+ [membrane]) (inhibited by 1-deoxymannojirimycin [membrane], swainsonine [membrane]); mannosyl-oligosaccharide 1,3-1,6-α-mannosidase 2; AT5G14950 [Golgi apparatus] (needs or is activated by Zn2+ [Golgi apparatus]) (inhibited by swainsonine [Golgi apparatus], Cu2+ [Golgi apparatus])
3. UDP-N-acetyl-α-D-glucosamine + Man3GlcNAc3-[protein] => H+ + Man3GlcNAc4-[protein] + UDP
   catalysed by: GnTII; GNT-II [membrane]
4. UDP-N-acetyl-α-D-glucosamine + Man3GlcNAc4-[protein] => UDP + a {β-D-GlcNAc-(1→2)-[β-D-GlcNAc-(1→4)]-α-D-Man-(1→3)-[β-D-GlcNAc-(1→2)-α-D-Man-(1→6)]-β-D-Man-(1→4)-β-D-GlcNAc-(1→4)-β-D-GlcNAc}-N-Asn-[protein] + H+
   catalysed by: α-1,3-mannosyl-glycoprotein 4-β-N-acetylglucosaminyltransferase A [membrane]; α-1,3-mannosyl-glycoprotein 4-β-N-acetylglucosaminyltransferase B [membrane]; α-1,3-mannosyl-glycoprotein 4-β-N-acetylglucosaminyltransferase
5. UDP-N-acetyl-α-D-glucosamine + a {β-D-GlcNAc-(1→2)-[β-D-GlcNAc-(1→4)]-α-D-Man-(1→3)-[β-D-GlcNAc-(1→2)-α-D-Man-(1→6)]-β-D-Man-(1→4)-β-D-GlcNAc-(1→4)-β-D-GlcNAc}-N-Asn-[protein] => H+ + UDP + a {β-D-GlcNAc-(1→2)-[β-D-GlcNAc-(1→4)]-α-D-Man-(1→3)-[β-D-GlcNAc-(1→2)-[β-D-GlcNAc-(1→6)]-α-D-Man-(1→6)]-β-D-Man-(1→4)-β-D-GlcNAc-(1→4)-β-D-GlcNAc}-N-Asn-[protein]
   catalysed by: GNT-V [Golgi membrane]; Gnt-IX
6. a {β-D-GlcNAc-(1→2)-[β-D-GlcNAc-(1→4)]-α-D-Man-(1→3)-[β-D-GlcNAc-(1→2)-[β-D-GlcNAc-(1→6)]-α-D-Man-(1→6)]-β-D-Man-(1→4)-β-D-GlcNAc-(1→4)-β-D-GlcNAc}-N-Asn-[protein] + 4 UDP-α-D-galactose => 4 UDP + 4 H+ + a {β-D-Gal-(1→4)-β-D-GlcNAc-(1→2)-[β-D-Gal-(1→4)-β-D-GlcNAc-(1→4)]-α-D-Man-(1→3)-[β-D-Gal-(1→4)-β-D-GlcNAc-(1→2)-[β-D-Gal-(1→4)-β-D-GlcNAc-(1→6)]-α-D-Man-(1→6)]-β-D-Man-(1→4)-β-D-GlcNAc-(1→4)-β-D-GlcNAc}-N-Asn-[protein]
   catalysed by: β-1,4-galactosyltransferase 1 [membrane]
7. GDP-β-L-fucose + Man3GlcNAc4-[protein] => GDP + an N4-{β-D-GlcNAc-(1→2)-α-D-Man-(1→3)-[β-D-GlcNAc-(1→2)-α-D-Man-(1→6)]-β-D-Man-(1→4)-β-D-GlcNAc-(1→4)-[α-L-Fuc-(1→6)]-β-D-GlcNAc}-N-Asn-[protein] + H+
   catalysed by: glycoprotein 6-α-L-fucosyltransferase [extracellular region]
8. UDP-N-acetyl-α-D-glucosamine + Man3GlcNAc4-[protein] => a {β-D-GlcNAc-(1→2)-α-D-Man-(1→3)-[β-D-GlcNAc-(1→2)-α-D-Man-(1→6)]-[β-D-GlcNAc-(1→4)]-β-D-Man-(1→4)-β-D-GlcNAc-(1→4)-β-D-GlcNAc}-N-Asn-[protein] + UDP + H+
   catalysed by: β-1,4-mannosyl-glycoprotein 4-β-N-acetylglucosaminyltransferase [membrane]
9. CMP-N-acetyl-β-neuraminate [Golgi lumen] + a {β-D-Gal-(1→4)-β-D-GlcNAc-(1→2)-[β-D-Gal-(1→4)-β-D-GlcNAc-(1→4)]-α-D-Man-(1→3)-[β-D-Gal-(1→4)-β-D-GlcNAc-(1→2)-[β-D-Gal-(1→4)-β-D-GlcNAc-(1→6)]-α-D-Man-(1→6)]-β-D-Man-(1→4)-β-D-GlcNAc-(1→4)-β-D-GlcNAc}-N-Asn-[protein] [Golgi lumen] => a {β-D-Gal-(1→4)-β-D-GlcNAc-(1→2)-[β-D-Gal-(1→4)-β-D-GlcNAc-(1→4)]-α-D-Man-(1→3)-[α-D-Sial-(2→3)-β-D-Gal-(1→4)-β-D-GlcNAc-(1→2)-[β-D-Gal-(1→4)-β-D-GlcNAc-(1→6)]-α-D-Man-(1→6)]-β-D-Man-(1→4)-β-D-GlcNAc-(1→4)-β-D-GlcNAc}-N-Asn-[protein] [Golgi lumen] + H+ [Golgi lumen] + CMP [Golgi lumen]
   catalysed by: ST3N [membrane]
10. CMP-N-acetyl-β-neuraminate + a {β-D-Gal-(1→4)-β-D-GlcNAc-(1→2)-[β-D-Gal-(1→4)-β-D-GlcNAc-(1→4)]-α-D-Man-(1→3)-[α-D-Sial-(2→3)-β-D-Gal-(1→4)-β-D-GlcNAc-(1→2)-[β-D-Gal-(1→4)-β-D-GlcNAc-(1→6)]-α-D-Man-(1→6)]-β-D-Man-(1→4)-β-D-GlcNAc-(1→4)-β-D-GlcNAc}-N-Asn-[protein] => H+ + a {α-D-Sial-(2→6)-β-D-Gal-(1→4)-β-D-GlcNAc-(1→2)-[β-D-Gal-(1→4)-β-D-GlcNAc-(1→4)]-α-D-Man-(1→3)-[α-D-Sial-(2→3)-β-D-Gal-(1→4)-β-D-GlcNAc-(1→2)-[β-D-Gal-(1→4)-β-D-GlcNAc-(1→6)]-α-D-Man-(1→6)]-β-D-Man-(1→4)-β-D-GlcNAc-(1→4)-β-D-GlcNAc}-N-Asn-[protein] + CMP
   catalysed by: β-galactoside α-2,6-sialyltransferase 1 [membrane]
